Pathway figure: NFKB signaling cascade
Paper: Nuclear Factor κB (NF-κB)–Mediated Inflammation in Multiple Sclerosis. Yifan Zhou, et al. Front Immunol. 2020;11:391. PMC7105607, F1
Possible Homo sapiens genes, matched automatically to the figure's text: TNF, TLR4, CD40, TRAF2, TRAF6, TRAF3, MALT1, BCL10, TAB2, TAB3, RELB
Possible Mus musculus genes, matched automatically to the figure's text: Tnf, Cd40, Traf2, Traf6, Rip, Traf3, Malt1, Bcl10, Tab2, Tab3, Relb

Caption: NF-κB signaling cascade. Nuclear factor-κB (NF-κB) activity is stimulated by canonical (classical) and noncanonical (alternative) pathways. The canonical pathway can be activated by extensive numbers of stimuli, such as lipopolysaccharide (LPS), antigens, and tumor-necrosis factor (TNF). The inhibitor of NF-κB (IκB) kinase (IKK) complex that comprises IKKα (IKK1), IKKβ (IKK2), and NF-κB essential modulator (NEMO, also known as IKKγ) is a point of convergence for the canonical pathway, which phosphorylates IκB proteins, allowing the cytoplasmic NF-κB to be released and to enter into the nucleus to elicit transcriptional activity. The noncanonical pathway responds to a different set of ligands, including CD40 ligand (CD40L) and B cell-activation factor (BAFF). Upon binding of these ligands to their cognate receptors, NF-κB-inducing kinase (NIK) specifically phosphorylates IKKα, which processes the p100 into mature p52. The p52 then translocates to the nucleus via its dimerization with RelB to activate noncanonical NF-κB target genes.
